EC 2.7.11.9: Goodpasture-antigen-binding protein kinase (BRENDA)

Protein:
- Rattus norvegicus, Homo sapiens [Mencarelli 2009, Miralem 2010, Hanada 2014]
- cert1 (Q5M7Y0) (cert1 (Q5M7Y0): GPBP; gene COL4A3BP; cert1 (Q5M7Y0): GPBPDELTA26; gene COL4A3BP); Danio rerio [Granero-Molto 2008]
- Cert1 (Q9EQG9); Mus musculus [Kawai 2001, Raya 2000, Revert-Ros 2011]
- CERT1 (Q9GKI7); Bos taurus [Raya 2000]
- CERT1 (Q9Y5P4); Homo sapiens [Raya 2000, Raya 1999, Granero 2005]
- CERT1 (Q9Y5P4) (gene COL4A3BP); Homo sapiens [Revert 2008]
- CERT1 (Q9Y5P4) (isoform 1); Homo sapiens [Mencarelli 2012]

Natural substrates and products:
- GPBP-1 targets the GPBP-interacting protein of 130 kDa, GIP130, which binds to myosin and promotes its myofibrillar assembly; Mus musculus [Revert-Ros 2011]
- Goodpasture antigen-binding protein binds to human serum amyloid P component specifically in its physiological conformations, i.e. pentamers and decamers. Collagen IV binds to serum amyloid P and to Goodpasture antigen-binding protein, the latter also binds laminin, binding studies and kinetics, overview; Homo sapiens [Mencarelli 2012]
- disruption of the nonvesicular ceramide transport is detrimental to normal embryonic development of somites and brain because of increased apoptosis mediated by the CERT function of GBPB, but not GBPBDELT26, overview; Danio rerio [Granero-Molto 2008]
- ATP + [Goodpasture antigen-binding protein] -> ADP + [Goodpasture antigen-binding phosphoprotein]; Homo sapiens [Hanada 2014]
- ATP + [Goodpasture antigen-binding protein] -> ADP + [Goodpasture antigen-binding phosphoprotein] (autophosphorylation via the enzyme's serine/threonine kinase activity that specifically targets a motif in the NC1 domain of the alpha3 chain of type IV collagen, the Good pasture autoantigen, the enzyme is involved in autoimmune processes and disease); Homo sapiens [Granero 2005]
- ATP + [Goodpasture antigen-binding protein] -> ADP + [Goodpasture antigen-binding phosphoprotein] (the Goodpasture antigen-binding protein is an atypical protein kinase that phosphorylates the Goodpasture auto-antigen, the alpha3 chain of collagen IV); Danio rerio [Granero-Molto 2008]
- ATP + [Goodpasture antigen-binding protein] -> ADP + [Goodpasture antigen-binding phosphoprotein] (the Goodpasture antigen-binding protein performs autophosphorylation); Homo sapiens, Mus musculus [Miralem 2010, Revert-Ros 2011]
- ATP + [Goodpasture antigen-binding protein] -> ADP + [Goodpasture antigen-binding phosphoprotein] (the Goodpasture antigen-binding protein performs phosphorylation of collagen IV); Homo sapiens [Mencarelli 2012]
- ATP + goodpasture antigen -> ADP + phosphorylated goodpasture antigen (enzyme is involved in autoimmune pathogenesis. Enzyme expression is up-regulated in the striated muscle of a Goodpasture patient and in other autoimmune conditions including cutaneous lupus erythematosus, pemphigoid, and lichen planus); Homo sapiens [Raya 2000]
- ATP + membrane type IV collagen -> ADP + phopshorylated membrane type IV collagen (GPBP serves as transporter of ceramide between the endoplasmic reticulum and the Golgi apparatus. The 91-kDa GPBP splicing variants regulates the levels of 77-kDa GPBP variant, i.e. GPBPDELTA26/CERT, in the extracellular compartment); Homo sapiens [Revert 2008]

Substrates and products:
- isozyme GPBP also function as ceramide transfer proteins, CERT; Danio rerio [Granero-Molto 2008]
- isozyme GPBPDELTA26 also functions as ceramide transfer protein, CERT; Danio rerio [Granero-Molto 2008]
- ATP + [Goodpasture antigen-binding protein] -> ADP + [Goodpasture antigen-binding phosphoprotein]; Homo sapiens [Mencarelli 2012]
- ATP + [Goodpasture antigen-binding protein] -> ADP + [Goodpasture antigen-binding phosphoprotein] (autophosphorylation via the enzyme's serine/threonine kinase activity that specifically targets a motif in the NC1 domain of the alpha3 chain of type IV collagen, the Good pasture autoantigen); Homo sapiens [Granero 2005]
- ATP + goodpasture antigen -> ADP + phosphorylated goodpasture antigen (phosphorylation in the N-terminal region of the goodpasture antigen); Homo sapiens [Raya 2000, Raya 1999]
- ATP + membrane type IV collagen -> ADP + phopshorylated membrane type IV collagen (Goodpasture-antigen binding protein, GPBP, is a nonconventional Ser/Thr kinase for basement membrane type IV collagen. The 77-kDa GPBP is a soluble extracellular protein that interacts with type IV collagen); Homo sapiens [Revert 2008]

Cofactors:
- ATP; Homo sapiens, Danio rerio, Mus musculus [Granero 2005, Granero-Molto 2008, Revert 2008, Miralem 2010, Revert-Ros 2011, Mencarelli 2012]

Metals and ions:
- binding of collagen IV to Goodpasture antigen-binding protein is independent of the presence of Ca2+; Homo sapiens [Mencarelli 2012]
- Mg2+ (required); Homo sapiens [Miralem 2010, Mencarelli 2012]

Activators (+):
- expression of the Goodpasture antigen-binding protein is induced by tumor necrosis factor; Homo sapiens [Granero 2005]
- TNF-alpha (stimulates the autophosphorylation of Goodpasture antigen-binding protein); Homo sapiens [Miralem 2010]

Inhibitors (-):
- human biliverdin reductase (i.e. hBVR, inhibits GPBP kinase activity, and hBVR decreases GPBP autophosphorylation in a concentration-dependent manner. A 7-residue peptide, KKRILHC281, corresponding to the core of the consensus D(delta)-Box motif in the interacting domain of hBVR, is as effective as the intact 296-residue hBVR polypeptide in inhibiting GPBP kinase activity. The D(delta)-Box motif is a common feature of kinases in the MAPK signaling cascade); Homo sapiens [Miralem 2010]

Function:
- metabolism (downregulation of GPBP kinase activity by human biliverdin reductase, protein-protein interactions between the two kinases, and regulation of the TNF-alpha/NFkappaB-dependent expression of GPBP by human biliverdin reductase); Homo sapiens [Miralem 2010]
- metabolism (the enzyme mediates the transport of ceramide from the endoplasmic reticulum to the Golgi site for the synthesis of sphingomyelin); Homo sapiens [Hanada 2014]
- physiological function (GPBP-1 is a non-conventional kinase that regulates glomerular basement membrane collagen organization. It targets GIP130, a new myosin-binding protein, and regulates myofibrillogenesis in cultured myoblasts. GPBP-1 is a kinase for structural protein organization at both intracellular and extracellular compartments); Mus musculus [Revert-Ros 2011]
- physiological function (Goodpasture antigen-binding protein, GPBP, is a nonconventional Ser/Thr kinase for basement membrane type IV collagen); Homo sapiens [Mencarelli 2012]

Expression:
- up-regulated (TNF-alpha-mediated transcriptional activation of GPBP, not affected by human biliverdin reductase); Homo sapiens [Miralem 2010]

Localisation:
- cytosol (isozyme GPBPDELTA26/CERT); Homo sapiens [Revert 2008]
- endoplasmic reticulum (91 kDa GPBP); Homo sapiens [Revert 2008]
- extracellular (77 kDa GPBP); Homo sapiens [Revert 2008]
- extracellular matrix; Homo sapiens [Mencarelli 2012]
- Golgi apparatus (91 kDa GPBP); Homo sapiens [Revert 2008]
- membrane (91 kDa GPBP); Homo sapiens [Revert 2008]

Source tissue:
- enzyme is preferentially expressed in small vessels and histological structures targeted by natural autoimmune responses including alveolar and glomerular basement membranes; Bos taurus [Raya 2000]
- isozymes GPBP and GPBPDELTA26 are differentially expressed during development, isozymes function during embryogenesis, GPBP is an important factor for normal skeletal muscle and brain development, overview; Danio rerio [Granero-Molto 2008]
- isozymes GPBP and GPBPDELTA26 are differentially expressed during development, isozymes function during embryogenesis, overview; Danio rerio [Granero-Molto 2008]
- preferential expression in the histological structures that are targets of common autoimmune responses; Homo sapiens [Raya 2000]
- brain; Rattus norvegicus [Mencarelli 2009]
- brain (Goodpasture antigen-binding protein is present in brain amyloid plaques); Homo sapiens [Mencarelli 2012]
- cell culture (HeLa cells); Homo sapiens [Raya 2000]
- HEK-293 cell; Homo sapiens [Granero 2005]
- myoblast (GPBP-1 accumulates in the cytoplasm of differentiating mouse myoblasts prior to myosin synthesis); Mus musculus [Revert-Ros 2011]
- plasma; Homo sapiens [Mencarelli 2012]

Post-translational modification:
- phosphoprotein (Goodpasture antigen-binding protein performs autophosphorylation); Homo sapiens [Miralem 2010]

Variants:
- construction of antisense oligonucleotide-mediated loss-of-function and synthetic mRNA-based gain-of-function mutants. The loss-of-function phenotype is linked to cell death, evident primarily in the muscle of the somites, extensive loss of myelinated tracks, and brain edema, phenotype, overview; Danio rerio [Granero-Molto 2008]
- gpbp-1-/- mice and Tg-hGPBP-1 animals do not display any obvious morphological phenotype, gpbp-1-/- mice also do not show a functional phenotype, whereas Tg-hGPBP-1 mice display reduced endurance that is not attributable to mitochondrial alterations; Mus musculus [Revert-Ros 2011]
- immobilization of Goodpasture antigen-binding protein by human serum amyloid P component binding from solution and in plasma, overview. Serum amyloid P associates in the blood with a 37-kDa GPBP fragment containing the N-terminal region and the middle domain; Homo sapiens [Mencarelli 2012]
- I439A/W588A (site-directed mutagenesis, the mutant shows reduced binding of serum amyloid P); Homo sapiens [Mencarelli 2012]
- N460A/Y461A (site-directed mutagenesis, the mutant shows unaltered binding of serum amyloid P); Homo sapiens [Mencarelli 2012]
- P500G/A501Q (site-directed mutagenesis, the mutant binding to serum amyloid P is abolished); Homo sapiens [Mencarelli 2012]
- V498A/W499A (site-directed mutagenesis, the mutant shows unaltered binding of serum amyloid P); Homo sapiens [Mencarelli 2012]
- Y461A/F462A (site-directed mutagenesis, the mutant shows reduced binding of serum amyloid P); Homo sapiens [Mencarelli 2012]

pH optimum:
- 7 (assay at); Homo sapiens [Miralem 2010]

Cloning:
- DNA sequence determination and analysis, a TNF-responsive transcription unit that locates the enzyme in the signalling cascade of TNF, regulation of transcription, e.g. by tumor necrosis factor, via cooperation in a bidirectional transcription complex with the gene encoding the DNA polymerase kappa, NFkappaB, and a 140-bp promoter with a Sp1 site and a TATA-like element, promoter analysis, overview; Homo sapiens [Granero 2005]
- expression of FLAG-tagged Goodpasture antigen-binding protein in Escherichia coli strain BL21(DE3); Homo sapiens [Mencarelli 2012]
- expression of FLAG-tagged Goodpasture antigen-binding protein in HEK-293A cells; Homo sapiens [Miralem 2010]
- gene COL4A3BP, DNA and amino acid sequence determinatio and analysis, gene COL4A3BP bears an alternative canonical translation initiation site, iMet, that extends the open reading frame of the 91-kDa polypeptide upstream by 45 residues, expression of FLAG-tagged GPBP in HeLa cells, two splicing variants GPBP and GPBPDELTA26/CERT. Native GPBP polypeptides of 91 kDa and 120 kDa are expressed insolubly associated with cellular membranes, whereas native GPBPDELTA26/CERT polypeptide of 77 kDa is expressed soluble in the cytoplasm, overview; Homo sapiens [Revert 2008]
- gene COL4A3BP, located on chromosome 5, the gene product is alternatively spliced producing two protein isozymes: GPBP and GPBPDELTA26, DNA and amino acid sequence determination and analysis, expression of wild-type and mutant isozyme GPBP in HEK-293 cells; Danio rerio [Granero-Molto 2008]
- gene COL4A3BP, located on chromosome 5, the gene product is alternatively spliced producing two protein isozymes: GPBP and GPBPDELTA26, DNA and amino acid sequence determination and analysis, expression of wild-type and mutant isozyme GPBPDELTA26 in HEK-293 cells; Danio rerio [Granero-Molto 2008]

Purification:
- recombinant FLAG-tagged Goodpasture antigen-binding protein from Escherichia coli strain BL21(DE3) by affinity chromatography; Homo sapiens [Mencarelli 2012]

Names used:
- CERT (a splicing variant of Goodpasture antigen-binding protein); Homo sapiens [Hanada 2014]
- Goodpasture antigen-binding protein (ceramide transporter); Rattus norvegicus [Mencarelli 2009]
- Goodpasture antigen-binding protein kinase; Rattus norvegicus, Homo sapiens [Mencarelli 2009, Miralem 2010]
- Goodpasture antigen-binding protein-1; Mus musculus [Revert-Ros 2011]
- goodpasture-antigen-binding protein kinase; Homo sapiens [Granero 2005]
- GPBP; Homo sapiens, Danio rerio [Raya 2000, Raya 1999, Granero 2005, Granero-Molto 2008, Revert 2008, Hanada 2014]
- GPBP kinase; Homo sapiens [Miralem 2010]
- GPBP-1; Mus musculus [Revert-Ros 2011]
- GPBPDELTA26; Danio rerio [Granero-Molto 2008]
- GPBPDELTA26/CERT; Homo sapiens [Revert 2008]

References:
[Kawai 2001] Kawai, J.; Shinagawa, A.; Shibata, K.; Yoshino, M.; Itoh, M.; et al. Functional annotation of a full-length mouse cDNA collection (2001), Nature, 409, 685-690.
[Raya 2000] Raya, A.; Revert-Ros, F.; Martinez-Martinez, P.; Navarro, S.; Rosello, E.; et al. Goodpasture antigen-binding protein, the kinase that phosphorylates the goodpasture antigen, is an alternatively spliced variant implicated in autoimmune pathogenesis (2000), J. Biol. Chem., 275, 40392-40399.
[Raya 1999] Raya, A.; Revert, F.; Navarro, S.; Saus, J. Characterization of a novel type of serine/threonine kinase that specifically phosphorylates the human goodpasture antigen (1999), J. Biol. Chem., 274, 12642-12649.
[Granero 2005] Granero, F.; Revert, F.; Revert-Ros, F.; Lainez, S.; Martinez-Martinez, P.; Saus, J. A human-specific TNF-responsive promoter for Goodpasture antigen-binding protein (2005), FEBS J., 272, 5291-5305.
[Granero-Molto 2008] Granero-Molto, F.; Sarmah, S.; ORear, L.; Spagnoli, A.; Abrahamson, D.; Saus, J.; Hudson, B.G.; Knapik, E.W. Goodpasture antigen-binding protein and its spliced variant, ceramide transfer protein, have different functions in the modulation of apoptosis during zebrafish development (2008), J. Biol. Chem., 283, 20495-20504.
[Revert 2008] Revert, F.; Ventura, I.; Martinez-Martinez, P.; Granero-Molto, F.; Revert-Ros, F.; Macias, J.; Saus, J. Goodpasture antigen-binding protein is a soluble exportable protein that interacts with type IV collagen: identification of novel membrane-bound isoforms (2008), J. Biol. Chem., 283, 30246-30255.
[Mencarelli 2009] Mencarelli, C.; Hammels, C.; Van Den Broeck, J.; Losen, M.; Steinbusch, H.; Revert, F.; Saus, J.; Hopkins, D.A.; De Baets, M.H.; Steinbusch, H.W.; Martinez-Martinez, P. The expression of the Goodpasture antigen-binding protein (ceramide transporter) in adult rat brain (2009), J. Chem. Neuroanat., 38, 97-105.
[Miralem 2010] Miralem, T.; Gibbs, P.E.; Revert, F.; Saus, J.; Maines, M.D. Human biliverdin reductase suppresses Goodpasture antigen-binding protein (GPBP) kinase activity: the reductase regulates tumor necrosis factor-alpha-NF-kappaB-dependent GPBP expression (2010), J. Biol. Chem., 285, 12551-12558.
[Revert-Ros 2011] Revert-Ros, F.; Lopez-Pascual, E.; Granero-Molto, F.; Macias, J.; Breyer, R.; Zent, R.; Hudson, B.G.; Saadeddin, A.; Revert, F.; Blasco, R.; Navarro, C.; Burks, D.; Saus, J. Goodpasture antigen-binding protein (GPBP) directs myofibril formation: identification of intracellular downstream effector 130-kDa GPBP-interacting protein (GIP130) (2011), J. Biol. Chem., 286, 35030-35043.
[Mencarelli 2012] Mencarelli, C.; Bode, G.H.; Losen, M.; Kulharia, M.; Molenaar, P.C.; Veerhuis, R.; Steinbusch, H.W.; De Baets, M.H.; Nicolaes, G.A.; Martinez-Martinez, P. Goodpasture antigen-binding protein/ceramide transporter binds to human serum amyloid P-component and is present in brain amyloid plaques (2012), J. Biol. Chem., 287, 14897-14911.
[Hanada 2014] Hanada, K. Co-evolution of sphingomyelin and the ceramide transport protein CERT (2014), Biochim. Biophys. Acta, 1841, 704-719.